Organism: Salmonella gallinarum (strain 287/91 / NCTC 13346)

Member: Bifunctional protein GlmU, gene glmU (SG3571), UniProt B5RFW6, EC 2.7.7.23, 2.3.1.157
  alpha-D-glucosamine 1-phosphate + acetyl-CoA = N-acetyl-alpha-D-glucosamine 1-phosphate + CoA + H(+) [RHEA:13725]
  N-acetyl-alpha-D-glucosamine 1-phosphate + UTP + H(+) = UDP-N-acetyl-alpha-D-glucosamine + diphosphate [RHEA:13509]
  Cofactors: Mg(2+)
  Location: Cytoplasm
  Function: Catalyzes the last two sequential reactions in the de novo biosynthetic pathway for UDP-N-acetylglucosamine (UDP-GlcNAc). The C-terminal domain catalyzes the transfer of acetyl group from acetyl coenzyme A to glucosamine-1-phosphate (GlcN-1-P) to produce N-acetylglucosamine-1-phosphate (GlcNAc-1-P), which is converted into UDP-GlcNAc by the transfer of uridine 5-monophosphate (from uridine 5-triphosphate), a reaction catalyzed by the N-terminal domain.
  Evidence for the pathway: by sequence model

Pathway: LPS lipid A biosynthesis (bacterial outer membrane biogenesis) in Salmonella gallinarum (strain 287/91 / NCTC 13346).
